iAM_Pf480: Reactions with no subsystem (part 2 of 2)
Organism: Plasmodium falciparum 3D7
302 reactions and 179 genes.

- Lysophosphatidic acid(plasmodium,C18:1) + Linoleic coenzyme A -> CoA + Phosphatidic acid(plasmodium,C18:1,C18:2) in the cytosol. 1-acylglycerol-3-phosphateO-acyl transferase1(C18:1,C18:2), encoded by LPAAT [PF3D7_1444300].
- H2O + Phosphatidic acid(plasmodium,C18:1,C18:2) -> Diacylglycerol(plasmodium,C18:1,C18:2) + Phosphate in the cytosol. Phosphatidic acid phosphatase(C18:1,C18:2), encoded by PF3D7_0303200 or PAP2 [PF3D7_0805600].
- Diacylglycerol(plasmodium,C18:1,C18:2) + Linoleic coenzyme A -> CoA + 1-(9Z-octadecenoyl)-2,3-di-(9Z,12Z-octadecadienoyl)-sn-glycerol in the cytosol. Diacylglycerolacyltransferase, encoded by DGAT [PF3D7_0322300].
- H2O + 1-(9Z-octadecenoyl)-2,3-di-(9Z,12Z-octadecadienoyl)-sn-glycerol -> Diacylglycerol(plasmodium,C18:1,C18:2) + H+ + Linoleic acid (all cis C18:2) n-6 in the cytosol. Triacylglycerol acyl hydrolase(18:1/18:2/18:2), encoded by PNPLA3 [PF3D7_0924000] or PF3D7_1427100 or PF3D7_1126600.
- CDPcholine + Diacylglycerol(plasmodium,C18:1,C18:2) -> CMP + H+ + Phosphatidyl choline(plasmodium,C18:1,C18:2) in the cytosol. Choline phosphotransferase(C18:1,C18:2), encoded by CEPT [PF3D7_0628300].
- H2O + Phosphatidyl choline(plasmodium,C18:1,C18:2) -> Choline phosphate + Diacylglycerol(plasmodium,C18:1,C18:2) + H+ in the cytosol. Phosphatidyl cholinephospho lipaseC(C18:1,C18:2), encoded by PI-PLC [PF3D7_1013500].
- CDPethanolamine + Diacylglycerol(plasmodium,C18:1,C18:2) -> CMP + H+ + Phosphatidyl ethanolamine(plasmodium,C18:1,C18:2) in the cytosol. Ethanolamine phosphotransferase(C18:1,C18:2), encoded by CEPT [PF3D7_0628300].
- H2O + Phosphatidyl ethanolamine(plasmodium,C18:1,C18:2) -> Diacylglycerol(plasmodium,C18:1,C18:2) + Ethanolamine phosphate + H+ in the cytosol. Phosphatidyl ethanolamine phospholipaseC(C18:1,C18:2), encoded by PI-PLC [PF3D7_1013500].
- ATP + Diacylglycerol(plasmodium,C18:1,C18:2) -> ADP + H+ + Phosphatidic acid(plasmodium,C18:1,C18:2) in the cytosol. Diacylglycerol Kinase(C18:1,C18:2), encoded by PF3D7_1471400 or DGK1 [PF3D7_0930500].
- H2O + Phosphatidyl ethanolamine(plasmodium,C18:1,C18:2) -> H+ + Linoleic acid (all cis C18:2) n-6 + Lysophosphatidyl ethanolamine(plasmodium,C18:1) in the cytosol. Phospholipase A2(C18:1,C18:2), encoded by PATPL1 [PF3D7_0209100] or PNPLA2 [PF3D7_1358000] or PNPLA4 [PF3D7_0218600].
- H2O + Phosphatidyl choline(plasmodium,C18:1,C18:2) -> H+ + Linoleic acid (all cis C18:2) n-6 + Lysophosphatidyl choline(plasmodium,C18:1) in the cytosol. Phospholipase A2(C18:1,C18:2), encoded by PATPL1 [PF3D7_0209100] or PNPLA2 [PF3D7_1358000] or PNPLA4 [PF3D7_0218600].
- Lysophosphatidic acid(plasmodium,C18:1) + C20:4-CoA -> CoA + Phosphatidic acid(plasmodium,C18:1,C20:4) in the cytosol. 1-acylglycerol-3-phosphateO-acyl transferase 1(C18:1,C20:4), encoded by LPAAT [PF3D7_1444300].
- CTP + H+ + Phosphatidic acid(plasmodium,C18:1,C20:4) -> CDP diacylglycerol(plasmodium,C18:1,C20:4) + Diphosphate in the cytosol. Phosphatidatecytidylyl transferase(C18:1,C20:4), encoded by CDS [PF3D7_1409900].
- CDP diacylglycerol(plasmodium,C18:1,C20:4) + L-Serine -> CMP + H+ + Phosphatidyl serine(plasmodium,C18:1,C20:4) in the cytosol. Phosphatidyl serine syntase(C18:1,C20:4), encoded by PSS [PF3D7_1366800].
- Glycerol 3-phosphate + Linoleic coenzyme A -> Lysophosphatidic acid(plasmodium,C18:2) + CoA in the cytosol. Glycerol-3-phosphateacyltransferase(C18:2), encoded by GAT [PF3D7_1212500] or G3PAT [PF3D7_1318200].
- Lysophosphatidic acid(plasmodium,C18:2) + Linoleic coenzyme A -> CoA + Phosphatidic acid(plasmodium,C18:2,C18:2) in the cytosol. 1-acylglycerol-3-phosphateO-acyl transferase1(C18:2,C18:2), encoded by LPAAT [PF3D7_1444300].
- H2O + Phosphatidic acid(plasmodium,C18:2,C18:2) -> Diacylglycerol(plasmodium,C18:2,C18:2) + Phosphate in the cytosol. Phosphatidic acid phosphatase(C18:2,C18:2), encoded by PF3D7_0303200 or PAP2 [PF3D7_0805600].
- CDPcholine + Diacylglycerol(plasmodium,C18:2,C18:2) -> CMP + H+ + Phosphatidyl choline(plasmodium,C18:2,C18:2) in the cytosol. Choline phosphotransferase(C18:2,C18:2), encoded by CEPT [PF3D7_0628300].
- H2O + Phosphatidyl choline(plasmodium,C18:2,C18:2) -> Choline phosphate + Diacylglycerol(plasmodium,C18:2,C18:2) + H+ in the cytosol. Phosphatidyl cholinephospho lipaseC(C18:2,C18:2), encoded by PI-PLC [PF3D7_1013500].
- CDPethanolamine + Diacylglycerol(plasmodium,C18:2,C18:2) -> CMP + H+ + Phosphatidyl ethanolamine(plasmodium,C18:2,C18:2) in the cytosol. Ethanolamine phosphotransferase(C18:2,C18:2), encoded by CEPT [PF3D7_0628300].
- H2O + Phosphatidyl ethanolamine(plasmodium,C18:2,C18:2) -> Diacylglycerol(plasmodium,C18:2,C18:2) + Ethanolamine phosphate + H+ in the cytosol. Phosphatidyl ethanolamine phospholipaseC(C18:2,C18:2), encoded by PI-PLC [PF3D7_1013500].
- ATP + Diacylglycerol(plasmodium,C18:2,C18:2) -> ADP + H+ + Phosphatidic acid(plasmodium,C18:2,C18:2) in the cytosol. Diacylglycerol Kinase(C18:2,C18:2), encoded by PF3D7_1471400 or DGK1 [PF3D7_0930500].
- H2O + Phosphatidyl ethanolamine(plasmodium,C18:2,C18:2) -> H+ + Linoleic acid (all cis C18:2) n-6 + Lysophosphatidyl ethanolamine(plasmodium,C18:2) in the cytosol. Phospholipase A2(C18:2,C18:2), encoded by PATPL1 [PF3D7_0209100] or PNPLA2 [PF3D7_1358000] or PNPLA4 [PF3D7_0218600].
- H2O + Lysophosphatidyl ethanolamine(plasmodium,C18:2) -> Sn-Glycero-3-phosphoethanolamine + H+ + Linoleic acid (all cis C18:2) n-6 in the cytosol. Lysophospholipase(lysophosphatidyl ethanolamine,C18:2), encoded by PF3D7_0102400 or LPL20 [PF3D7_0702200] or XL1 [PF3D7_1001400] or LPL1 [PF3D7_1476700] or LPL3 [PF3D7_1476800] or GEXP08 [PF3D7_0731800] or PF3D7_1038900 or PF3D7_0937200 or PF3D7_0936700 or PF3D7_1252600 or PF3D7_1401500 or PARE [PF3D7_0709700].
- H2O + Phosphatidyl choline(plasmodium,C18:2,C18:2) -> H+ + Linoleic acid (all cis C18:2) n-6 + Lysophosphatidyl choline(plasmodium,C18:2) in the cytosol. Phospholipase A2(C18:2,C18:2), encoded by PATPL1 [PF3D7_0209100] or PNPLA2 [PF3D7_1358000] or PNPLA4 [PF3D7_0218600].
- 4 Dolichylphosphate(11subunits)D-mannose + Glucosaminyl-acylphosphatidyl inositol(plasmodium,C18:0,C18:1,inositol-C16:0) -> 4 Dolichol(11subunits)phosphate + 4 H+ + Tetramannosyl-glucosaminyl-acylphosphatidyl inositol(plasmodium,C18:0,C18:1,C16:0) in the endoplasmic reticulum. GlcN-acylPImannosyltransferase(dol11manp),endoplasmicreticulum(lumpedreaction), encoded by GPI10 [PF3D7_1341600].
- Tetramannosyl-glucosaminyl-acylphosphatidyl inositol(plasmodium,C18:0,C18:1,C16:0) + Phosphatidyl ethanolamine(plasmodium,C16:0,C16:0) -> Diacylglycerol(plasmodium,C16:0,C16:0) + Mannosyl,phosphoethanolaminyl,trimannosyl-glucosaminyl-acylphosphatidyl inositol(plasmodium,C18:0,C18:1,C16:0) in the endoplasmic reticulum. H4phosphoethanolaminyltransferase,endoplasmicreticulum, no gene assigned.
- Tetramannosyl-glucosaminyl-acylphosphatidyl inositol(plasmodium,C18:0,C18:1,C16:0) + Phosphatidyl ethanolamine(plasmodium,C16:0,C18:1) -> Diacylglycerol(plasmodium,C16:0,C18:1) + Mannosyl,phosphoethanolaminyl,trimannosyl-glucosaminyl-acylphosphatidyl inositol(plasmodium,C18:0,C18:1,C16:0) in the endoplasmic reticulum. H4phosphoethanolaminyltransferase,endoplasmicreticulum, no gene assigned.
- Tetramannosyl-glucosaminyl-acylphosphatidyl inositol(plasmodium,C18:0,C18:1,C16:0) + Phosphatidyl ethanolamine(plasmodium,C16:0,C18:2) -> Diacylglycerol(plasmodium,C16:0,C18:2) + Mannosyl,phosphoethanolaminyl,trimannosyl-glucosaminyl-acylphosphatidyl inositol(plasmodium,C18:0,C18:1,C16:0) in the endoplasmic reticulum. H4phosphoethanolaminyltransferase,endoplasmicreticulum, no gene assigned.
- Tetramannosyl-glucosaminyl-acylphosphatidyl inositol(plasmodium,C18:0,C18:1,C16:0) + Phosphatidyl ethanolamine(plasmodium,C18:1,C18:1) -> Diacylglycerol(plasmodium,C18:1,C18:1) + Mannosyl,phosphoethanolaminyl,trimannosyl-glucosaminyl-acylphosphatidyl inositol(plasmodium,C18:0,C18:1,C16:0) in the endoplasmic reticulum. H4phosphoethanolaminyltransferase,endoplasmicreticulum, no gene assigned.
- Tetramannosyl-glucosaminyl-acylphosphatidyl inositol(plasmodium,C18:0,C18:1,C16:0) + Phosphatidyl ethanolamine(plasmodium,C18:1,C18:2) -> Diacylglycerol(plasmodium,C18:1,C18:2) + Mannosyl,phosphoethanolaminyl,trimannosyl-glucosaminyl-acylphosphatidyl inositol(plasmodium,C18:0,C18:1,C16:0) in the endoplasmic reticulum. H4phosphoethanolaminyltransferase,endoplasmicreticulum, no gene assigned.
- Tetramannosyl-glucosaminyl-acylphosphatidyl inositol(plasmodium,C18:0,C18:1,C16:0) + Phosphatidyl ethanolamine(plasmodium,C18:2,C18:2) -> Diacylglycerol(plasmodium,C18:2,C18:2) + Mannosyl,phosphoethanolaminyl,trimannosyl-glucosaminyl-acylphosphatidyl inositol(plasmodium,C18:0,C18:1,C16:0) in the endoplasmic reticulum. H4phosphoethanolaminyltransferase,endoplasmicreticulum, no gene assigned.
- 4 Dolichylphosphate(12subunits)D-mannose + Glucosaminyl-acylphosphatidyl inositol(plasmodium,C18:0,C18:1,inositol-C16:0) -> 4 Dolichol(12subunits)phosphate + 4 H+ + Tetramannosyl-glucosaminyl-acylphosphatidyl inositol(plasmodium,C18:0,C18:1,C16:0) in the endoplasmic reticulum. GlcN-acylPImannosyltransferase(dol12manp),endoplasmicreticulum(lumpedreaction), encoded by GPI10 [PF3D7_1341600].
- L-Serine + 5,6,7,8-Tetrahydrofolate <-> Glycine + H2O + 5,10-Methylenetetrahydrofolate in the chloroplast. Glycinehydroxymethyltransferase,reversible,apicoplast, encoded by PF3D7_1456100 or PF3D7_1235600.
- Hemoglobin -> 4 HemeBoxidized + Polypeptide in the lysosome. HBD1, encoded by FP2B [PF3D7_1115300] or FP3 [PF3D7_1115400] or FP2A [PF3D7_1115700] or PM6 [PF3D7_0311700] or PM4 [PF3D7_1407800] or PMI [PF3D7_1407900] or PMII [PF3D7_1408000].
- 8 HemeBoxidized -> Hemozoin in the lysosome. HemozoinSynthase, encoded by HDP [PF3D7_1446800].
- 568 H2O [lysosome] + Polypeptide [lysosome] -> 72 L-Alanine [cytosol] + 12 L-Arginine [cytosol] + 20 L-Asparagine [cytosol] + 30 L-Aspartate [cytosol] + 6 L-Cysteine [cytosol] + 8 L-Glutamine [cytosol] + 24 L-Glutamate [cytosol] + 40 Glycine [cytosol] + 38 L-Histidine [cytosol] + 72 L-Leucine [cytosol] + 44 L-Lysine [cytosol] + 6 L-Methionine [cytosol] + 30 L-Phenylalanine [cytosol] + 28 L-Proline [cytosol] + 32 L-Serine [cytosol] + 32 L-Threonine [cytosol] + 6 L-Tryptophan [cytosol] + 12 L-Tyrosine [cytosol] + 62 L-Valine [cytosol]. HBD2, encoded by (PMI [PF3D7_1407900] or PMII [PF3D7_1408000] or PM4 [PF3D7_1407800]) and (FLN [PF3D7_1360800] or FP3 [PF3D7_1115400] or FP2A [PF3D7_1115700] or FP2B [PF3D7_1115300]) and (DPAP1 [PF3D7_1116700] or DPAP2 [PF3D7_1247800]) and (M1AAP [PF3D7_1311800] or APP [PF3D7_1454400]) and (LAP [PF3D7_1446200] or M18AAP [PF3D7_0932300] or METAP1a [PF3D7_0527300] or METAP1c [PF3D7_0804400] or METAP1b [PF3D7_1015300] or METAP2 [PF3D7_1434600] or APP [PF3D7_1454400] or SUB3 [PF3D7_0507200] or SUB1 [PF3D7_0507500] or SUB2 [PF3D7_1136900] or EH2 [PF3D7_1401300]).
- 2 L-Arginine + H+ + 3 NADPH + 3.5 O2 -> 2 L-Citrulline + 3 H2O + 3 NADP+ + 2 Nitric oxide in the cytosol. NOS, no gene assigned.
- 2-Oxoglutarate + L-Asparagine <-> Alpha-ketosuccinamate + L-Glutamate in the cytosol. Asparagine transaminase, encoded by AspAT [PF3D7_0204500].
- 5-Methyltetrahydrofolate + 4 ATP + 4 L-Glutamate -> Pentaglutamylfolate(5-methyl-THF) + 4 ADP + 4 H+ + 4 Phosphate in the cytosol. Folylpolyglutamatesynthetase(5mthf), encoded by DHFS-FPGS [PF3D7_1324800].
- 2-keto-4-methylthiobutyrate + L-Histidine -> Imidazolepyruvate + L-Methionine in the cytosol. 2-keto-4-methylthiobutyrate  transamination, encoded by AspAT [PF3D7_0204500].
- S-Adenosyl-L-methionine + L-Methionine -> S-Adenosyl-L-homocysteine + S-Methyl-L-methionine in the cytosol. S-adenosyl-L-methionine-dependent methyl transferase, encoded by RCM1 [PF3D7_1020400] or PF3D7_0522300.
- H2O + L-Lysine + O2 -> 6-Amino-2-oxohexanoate + Hydrogen peroxide + Ammonium in the cytosol. L-lysine oxidase,peroxisomal1.4.3.14, no gene assigned.
- 2-keto-4-methylthiobutyrate + L-Phenylalanine -> L-Methionine + Phenylpyruvate in the cytosol. 2-keto-4-methylthiobutyrate transamination, encoded by AspAT [PF3D7_0204500].
- CDP diacylglycerol(plasmodium,C20:4,C20:4) + L-Serine -> CMP + H+ + Phosphatidyl serine(plasmodium,C20:4,C20:4) in the cytosol. Phosphatidyl serine syntase(C20:4,C20:4), encoded by PSS [PF3D7_1366800].
- H+ + Phosphatidyl serine(plasmodium,C20:4,C20:4) -> CO2 + Phosphatidyl ethanolamine(plasmodium,C20:4,C20:4) in the cytosol. Phosphatidylserine decarboxylase(C20:4,C20:4), encoded by PSD [PF3D7_0927900].
- H2O + Phosphatidyl ethanolamine(plasmodium,C20:4,C20:4) -> Arachidonic acid + H+ + Lysophosphatidyl ethanolamine(plasmodium,C20:4) in the cytosol. Phospholipase A2(C20:4,C20:4), encoded by PATPL1 [PF3D7_0209100] or PNPLA2 [PF3D7_1358000] or PNPLA4 [PF3D7_0218600].
- H2O + Lysophosphatidyl ethanolamine(plasmodium,C20:4) -> Arachidonic acid + Sn-Glycero-3-phosphoethanolamine + H+ in the cytosol. Lysophospholipase(lysophosphatidyl ethanolamine,C20:4), encoded by PF3D7_0102400 or LPL20 [PF3D7_0702200] or XL1 [PF3D7_1001400] or LPL1 [PF3D7_1476700] or LPL3 [PF3D7_1476800] or GEXP08 [PF3D7_0731800] or PF3D7_1038900 or PF3D7_0937200 or PF3D7_0936700 or PF3D7_1252600 or PF3D7_1401500 or PARE [PF3D7_0709700].
- 2-keto-4-methylthiobutyrate + L-Tryptophan -> Indolepyruvate + L-Methionine in the cytosol. 2-keto-4-methylthiobutyrate transamination, encoded by AspAT [PF3D7_0204500].
- 4-Hydroxybenzoate + All-trans-Octaprenyl diphosphate -> 3-Octaprenyl-4-hydroxybenzoate + Diphosphate in the mitochondria. Hydroxybenzoateoctaprenyltransferase,mitochondrial, encoded by COQ2 [PF3D7_0607500].
- 3-Octaprenyl-4-hydroxybenzoate + H+ -> 2-Octaprenylphenol + CO2 in the mitochondria. Octaprenyl-hydroxybenzoate decarboxylase(mitochondrial), no gene assigned.
- 2-Octaprenylphenol + H+ + NADH + O2 -> 2-Octaprenyl-6-hydroxyphenol + H2O + NAD+ in the mitochondria. 2-Octaprenylphenol hydroxylase(NADH,mitochondrial), no gene assigned.
- 2-Octaprenyl-6-hydroxyphenol + S-Adenosyl-L-methionine -> 2-Octaprenyl-6-methoxyphenol + S-Adenosyl-L-homocysteine + H+ in the mitochondria. 2-octaprenyl-6-hydroxyphenol methylase(mitochondrial), encoded by COQ3 [PF3D7_0724300] or PF3D7_0916600.
- 2-Octaprenyl-6-methoxyphenol + H+ + NADH + O2 -> 2-Octaprenyl-6-methoxy-1,4-benzoquinol + H2O + NAD+ in the mitochondria. 2-octaprenyl-6-methoxyphenol hydroxylase(NADH,mitochondrial), encoded by PF3D7_0815300.
- 2-Octaprenyl-6-methoxy-1,4-benzoquinol + S-Adenosyl-L-methionine -> 2-Octaprenyl-3-methyl-6-methoxy- 1,4-benzoquinol + S-Adenosyl-L-homocysteine + H+ in the mitochondria. 2-Octaprenyl-6-methoxy-benzoquinol methylase,mitochondrial, encoded by COQ5 [PF3D7_0204900] or PF3D7_0407100 or PF3D7_1455200.
- 2-Octaprenyl-3-methyl-6-methoxy- 1,4-benzoquinol + H+ + NADH + O2 -> 2-Octaprenyl-3-methyl-5-hydroxy-6-methoxy-1,4-benzoquinol + H2O + NAD+ in the mitochondria. 2-Octaprenyl-3-methyl-6-methoxy-1,4-benzoquinol hydroxylase(NADH,mitochondrial), no gene assigned.
- 2-Octaprenyl-3-methyl-5-hydroxy-6-methoxy-1,4-benzoquinol + S-Adenosyl-L-methionine -> S-Adenosyl-L-homocysteine + H+ + Ubiquinol-8 in the mitochondria. 3-Dimethylubiquinonol3-methyltransferase(mitochondrial), encoded by COQ3 [PF3D7_0724300] or PF3D7_0916600.
- 2-Octaprenyl-3-methyl-6-methoxy- 1,4-benzoquinol + H+ + NADPH + O2 -> 2-Octaprenyl-3-methyl-5-hydroxy-6-methoxy-1,4-benzoquinol + H2O + NADP+ in the mitochondria. 2-Octaprenyl-3-methyl-6-methoxy-1,4-benzoquinol hydroxylase(NADPH,mitochondrial), no gene assigned.
- 2-Octaprenyl-6-methoxyphenol + H+ + NADPH + O2 -> 2-Octaprenyl-6-methoxy-1,4-benzoquinol + H2O + NADP+ in the mitochondria. 2-octaprenyl-6-methoxyphenol hydroxylase(NADPH,mitochondrial), encoded by PF3D7_0815300.
- 2-Octaprenylphenol + H+ + NADPH + O2 -> 2-Octaprenyl-6-hydroxyphenol + H2O + NADP+ in the mitochondria. 2-Octaprenylphenol hydroxylase(NADPH,mitochondrial), no gene assigned.
- Heme O + NADPH + O2 -> H2O + Heme A + NADP+ in the mitochondria. HemeOmonooxygenase(NADP),mitochondrial, encoded by COX15 [PF3D7_1435000].
- 2-C-methyl-D-erythritol 2,4-cyclodiphosphate + NADPH -> 1-hydroxy-2-methyl-2-(E)-butenyl 4-diphosphate + H2O + NADP+ in the chloroplast. 2C-methyl-D-erythritol 2,4 cyclo diphosphate dehydratase(NADP),apicoplast, encoded by ISPG [PF3D7_1022800].
- H2O + Adenosinetetraphosphate -> ATP + H+ + Phosphate in the cytosol. Adenosine tetraphosphate hydrolase, encoded by PF3D7_1402000 or PF3D7_1436900.
- CoA + NAD+ + Pyruvate -> Acetyl-CoA + CO2 + NADH in the chloroplast. Pyruvate dehydrogenase(apicoplast), encoded by DLAT [PF3D7_1020800] and aLipDH [PF3D7_0815900] and pdhA [PF3D7_1124500] and pdhB [PF3D7_1446400].
- ATP + Lipoate -> Lipoyl-AMP + Diphosphate in the mitochondria. Lipoate-ATP adenylate transferase(mitochondrial), encoded by LipL2 [PF3D7_0923600] or LipL1 [PF3D7_1314600].
- Lipoyl-AMP -> AMP + Lipoate (protein bound) in the mitochondria. Lipoyl-adenylate protein ligase(mitochondrial), encoded by LipL2 [PF3D7_0923600] or LipL1 [PF3D7_1314600].
- H+ + Octanoyl-ACP (n-C8:0ACP) -> Acyl carrier protein + Octanoate (protein bound) in the chloroplast. Lipoyl(octanoyl)transferase(apicoplast), encoded by LipB [PF3D7_0823600].
- [4Fe-4S] iron-sulfur cluster + 2 S-Adenosyl-L-methionine + H+ + NAD+ + Octanoate (protein bound) -> [2Fe-2S] iron-sulfur cluster + 2 5'-Deoxyadenosine + 2 Fe2+ + Lipoate (protein bound) + 2 L-Methionine + NADH in the chloroplast. Lipoate synthase(apicoplast), encoded by LipA [PF3D7_1344600].
- H2O + Phosphoenolpyruvate -> Phosphate + Pyruvate in the cytosol. Phosphoenol pyruvate phosphatase (EC 3.1.3.60), encoded by PGM2 [PF3D7_0413500].
- 3 S-Adenosyl-L-methionine + Ethanolamine phosphate -> 3 S-Adenosyl-L-homocysteine + Choline phosphate + 3 H+ in the golgi apparatus. Phosphoethanolamine methyl transferase(golgi), encoded by PMT [PF3D7_1343000].
- Glyceraldehyde 3-phosphate -> Methylglyoxal + Phosphate in the chloroplast. Methyglyoxylate synthase 2(from g3p,apicoplast), no gene assigned.
- Reduced glutathione + Methylglyoxal -> (R)-S-Lactoylglutathione in the chloroplast. Lactoyl glutathione lyase(apicoplast), encoded by GILP [PF3D7_0604700].
- H2O + (R)-S-Lactoylglutathione -> Reduced glutathione + H+ + D-Lactate in the chloroplast. Hydroxyacylglutathionehydrolase(apicoplast), encoded by tGLO2 [PF3D7_1205700].
- Glutaredoxin (oxidized) + 2 Reduced glutathione -> Glutaredoxin (reduced) + Oxidized glutathione in the chloroplast. Glutaredoxinreductase,apicoplast, no gene assigned.
- Antioxidant protein(oxidized) + Glutaredoxin (reduced) -> Antioxidant protein(reduced) + Glutaredoxin (oxidized) in the chloroplast. AOPreduction(glutaredoxin,apicoplast), encoded by AOP [PF3D7_0729200].
- Antioxidant protein(reduced) + Hydrogen peroxide -> Antioxidant protein(oxidized) + 2 H2O in the chloroplast. Hydrogenperoxidereductase(AOP,apicoplast), encoded by AOP [PF3D7_0729200].
- Antioxidant protein(oxidized) + Plasmoredoxin,reduced -> Antioxidant protein(reduced) + Plasmoredoxin,oxidized in the chloroplast. AOPreduction(plasmoredoxin,apicoplast), encoded by AOP [PF3D7_0729200].
- 2 Reduced glutathione + Hydrogen peroxide <-> Oxidized glutathione + 2 H2O in the chloroplast. Glutathioneperoxidase(apicoplast), encoded by TPx(Gl) [PF3D7_1212000] or AOP [PF3D7_0729200].
- Oxidized glutathione + Plasmoredoxin,reduced -> 2 Reduced glutathione + Plasmoredoxin,oxidized in the chloroplast. Plasmoredoxin reductase(Glutathione,apicoplast), no gene assigned.
- Dihydroxyacetone phosphate -> Methylglyoxal + Phosphate in the chloroplast. Methylglyoxal synthase(apicoplast), no gene assigned.
- 5-Methylthioadenosine + H2O + H+ -> 5-Methylthioinosine + Ammonium in the cytosol. Methyl thioadenosine deaminase, encoded by ADA [PF3D7_1029600].
- 5-Methylthioinosine + Phosphate <-> 5-Methylthio-5-deoxy-D-ribose 1-phosphate + Hypoxanthine in the cytosol. Purine-nucleoside phosphorylase(5MTI), encoded by PNP [PF3D7_0513300].
- 2-Amino-4-hydroxy-6-(erythro-1,2,3-trihydroxypropyl)dihydropteridine triphosphate + H2O -> 6-hydroxymethyl dihydropterin + Glycolaldehyde + Inorganic triphosphate in the cytosol. 6-pyruvoyl tetrahydro pterin synthase(6hmhpt forming), encoded by PTPS [PF3D7_0628000].
- 2-Amino-4-hydroxy-6-(erythro-1,2,3-trihydroxypropyl)dihydropteridine triphosphate + H2O -> 2 Amino 4 hydroxy 6 hydroxymethyl 7 8 dihydropteridine + Glycolaldehyde + Inorganic triphosphate in the cytosol. 6-pyruvoyl tetrahydro pterin synthase(2ahhmp forming), encoded by PTPS [PF3D7_0628000].
- H+ + Menaquinone4 + NADH -> Menaquinol4 + NAD+ in the mitochondria. NADH dehydrogenase,mitochondrial, encoded by NDH2 [PF3D7_0915000].
- 3 Fumarate + Protoporphyrinogen IX -> Protoporphyrin + 3 Succinate in the mitochondria. Protoporphyrinogen oxidase(anaerobic),mitochondrial, encoded by PPO [PF3D7_1028100].
- 3 NAD+ + Protoporphyrinogen IX -> 3 H+ + 3 NADH + Protoporphyrin in the mitochondria. Protoporphyrinogen oxidase(anaerobic),mitochondrial, encoded by PPO [PF3D7_1028100].
- 3 NADP+ + Protoporphyrinogen IX -> 3 H+ + 3 NADPH + Protoporphyrin in the mitochondria. Protoporphyrinogen oxidase(anaerobic),mitochondrial, encoded by PPO [PF3D7_1028100].
- Hydrogen peroxide + Reduced thioredoxin <-> 2 H2O + Oxidized thioredoxin in the mitochondria. Hydrogen peroxide reductase  thioredoxin   mitochondrial (EC 1.11.1.15, 1.11.1.16), encoded by TRX2 [PF3D7_1345100] and Trx-Px2 [PF3D7_1215000].
- Oxidized glutathione + Reduced thioredoxin <-> 2 Reduced glutathione + Oxidized thioredoxin in the mitochondria. Thioredoxin reductase(Glutathione), encoded by TRX2 [PF3D7_1345100].
- 2 H+ + 2 Superoxide anion -> Hydrogen peroxide + O2 in the lysosome. Superoxide dismutase,lysosome, no gene assigned.
- FADH2 + Ubiquinone-8 <-> FAD + Ubiquinol-8 in the mitochondria. Succinate dehydrogenase(ubiquinone-8),mitochondrial, encoded by SDHA [PF3D7_1034400] and SDHB [PF3D7_1212800] and SDH3 [PF3D7_0611100].
- S-Adenosyl-L-methionine + N-Methyltyramine -> S-Adenosyl-L-homocysteine + H+ + Hordenine in the chloroplast. N-Methyl tyramine methyl transferase(apicoplast), encoded by KsgA2 [PF3D7_1249900].
- 7 Isopentenyl diphosphate + Trans,trans,cis-Geranylgeranyl diphosphate -> 7 Diphosphate + Undecaprenyl diphosphate in the cytosol. Undecaprenyl-diphosphate synthase, encoded by CPT [PF3D7_0826400].
- 2 ATP + Bicarbonate + Ammonium -> 2 ADP + Carbamoyl phosphate + 2 H+ + Phosphate in the cytosol. Carbamoyl-phosphatesynthase(ammonia), encoded by cpsSII [PF3D7_1308200].
- H2O + P1,P4-Bis(5-uridyl)tetraphosphate -> 2 H+ + UMP + UTP in the cytosol. Up4Uhydrolase,asymmetrically, encoded by Ap4AH [PF3D7_0520600].
- H+ + NADPH + Nitrate -> H2O + NADP+ + Nitrite in the mitochondria. Nitrate reductase(NADPH),mitochondrial, encoded by PF3D7_1367500.
- 5 H+ + 3 NADH + Nitrite -> 2 H2O + 3 NAD+ + Ammonium in the mitochondria. Nitrite Reductase(NADH),mitochondrial, encoded by AIF [PF3D7_0720400] or PF3D7_1139700.
- Protein disulfide isomerase II (oxidized) + 2 Reduced glutathione -> Protein disulfide isomerase II (reduced) + Oxidized glutathione in the endoplasmic reticulum. Protein disulfide-isomerase, encoded by PDI8 [PF3D7_0827900] or PDI-11 [PF3D7_1134100] or PF3D7_1352500 or PDI-14 [PF3D7_1472600] or PDI-Trans [PF3D7_0919400] or PF3D7_1127500 or ERO1 [PF3D7_1124000].
- Periplasmic disulfide isomerase/thiol-disulphide oxidase (oxidized) + 2 Reduced glutathione -> Periplasmic disulfide isomerase/thiol-disulphide oxidase (reduced) + Oxidized glutathione in the endoplasmic reticulum. Protein disulfide-isomerase, encoded by PDI8 [PF3D7_0827900] or PDI-11 [PF3D7_1134100] or PF3D7_1352500 or PDI-14 [PF3D7_1472600] or PDI-Trans [PF3D7_0919400] or PF3D7_1127500 or ERO1 [PF3D7_1124000].
- ATP + 1D myo Inositol 1 4 5 6 tetrakisphosphate -> ADP + H+ + 1D myo Inositol 1 3 4 5 6 pentakisphosphate in the cytosol. Inositol-polyphosphate multikinase, encoded by IPK2 [PF3D7_1316100] or HDA2 [PF3D7_1008000] or PF3D7_0514800.
- H2O + P1,P4-Bis(5-xanthosyl)tetraphosphate -> 2 H+ + Xanthosine 5'-phosphate + XTP in the cytosol. Xp4Xhydrolase,asymmetrically, encoded by Ap4AH [PF3D7_0520600].
- 1.5 O2 + Protoporphyrinogen IX -> 3 H2O + Protoporphyrin in the mitochondria. Protoporphyrinogen oxidase, encoded by PPO [PF3D7_1028100].
- C20:4-CoA + Glycerol 3-phosphate -> Lysophosphatidic acid(plasmodium,C20:4) + CoA in the cytosol. Glycerol-3-phosphate acyl transferase(C20:4), encoded by GAT [PF3D7_1212500] or G3PAT [PF3D7_1318200].
- Lysophosphatidic acid(plasmodium,C20:4) + C20:4-CoA -> CoA + Phosphatidic acid(plasmodium,C20:4,C20:4) in the cytosol. 1-acylglycerol-3-phosphateO-acyltransferase 1(C20:4,C20:4), encoded by LPAAT [PF3D7_1444300].
- CTP + H+ + Phosphatidic acid(plasmodium,C20:4,C20:4) -> CDP diacylglycerol(plasmodium,C20:4,C20:4) + Diphosphate in the cytosol. Phosphatidatecytidylyl transferase(C20:4,C20:4), encoded by CDS [PF3D7_1409900].
- H2O + Phosphatidic acid(plasmodium,C20:4,C20:4) -> Diacylglycerol(plasmodium,C20:4,C20:4) + Phosphate in the cytosol. Phosphatidic acid phosphatase(C20:4,C20:4), encoded by PF3D7_0303200 or PAP2 [PF3D7_0805600].
- CDPethanolamine + Diacylglycerol(plasmodium,C20:4,C20:4) -> CMP + H+ + Phosphatidyl ethanolamine(plasmodium,C20:4,C20:4) in the cytosol. Ethanolamine phospho transferase(C20:4,C20:4), encoded by CEPT [PF3D7_0628300].
- ATP + Diacylglycerol(plasmodium,C20:4,C20:4) -> ADP + H+ + Phosphatidic acid(plasmodium,C20:4,C20:4) in the cytosol. Diacylglycerol Kinase(C20:4,C20:4), encoded by PF3D7_1471400 or DGK1 [PF3D7_0930500].
- 2 Phosphatidyl glycerol(plasmodium) -> Cardiolipin(plasmodium) + Glycerol in the mitochondria. Cardiolipin Synthase,mitochondria, encoded by CLS [PF3D7_0609400].
- Palmitoyl-CoA (n-C16:0CoA) + Sphinganine -> CoA + N-(hexadecanoyl)-sphinganine(dihydroceramide) + H+ in the cytosol. Sphingosine N-acyltransferase, encoded by PF3D7_0508200 or TRAM [PF3D7_1403700].
- N-(hexadecanoyl)-sphinganine(dihydroceramide) + NADP+ -> N-(hexadecanoyl)-sphing-4-enine + H+ + NADPH in the cytosol. Dihydroceramide desaturase(plasmodiumfalciparum), no gene assigned.
- N-(hexadecanoyl)-sphing-4-enine + UDPglucose -> N-(hexadecanoyl)-1- -glucosyl-sphing-4-enine + H+ + UDP in the cytosol. UGCG 18 1 16 0, encoded by DPM1 [PF3D7_1141600].
- Delta1-Piperideine-2-carboxylate + H+ + NADH -> L-pipecolic acid; piperidine-2-carboxylic acid + NAD+ in the cytosol. Delta1-piperideine-2-carboxylate reductase,perixosomal, no gene assigned.
- Sphinganine + Stearoyl-CoA (n-C18:0CoA) -> CoA + N-(octadecanoyl)-sphinganine + H+ in the cytosol. Sphingosine N-acyltransferase, encoded by PF3D7_0508200 or TRAM [PF3D7_1403700].
- N-(octadecanoyl)-sphinganine + NADP+ -> N-(octadecanoyl)-sphing-4-enine + H+ + NADPH in the cytosol. Dihydroceramide desaturase(plasmodiumfalciparum), no gene assigned.
- N-(octadecanoyl)-sphing-4-enine + UDPglucose -> N-(-9Z-octadecanoyl)-1- -glucosyl-sphing-4-enine + H+ + UDP in the cytosol. Ceramide glucosyl transferase, encoded by DPM1 [PF3D7_1141600].
- N-(octadecanoyl)-sphing-4-enine + UDPglucose -> N-(octadecanoyl)-1- -glucosyl-sphing-4-enine + H+ + UDP in the cytosol. UGCG 18 1 18 0 9z, encoded by DPM1 [PF3D7_1141600].
- ATP + CoA + Lignoceric acid or tetracosanoicacid C24:0 -> AMP + Lignocericyl coenzyme A + Diphosphate in the cytosol. Lignoceric acid activation, encoded by ACS4 [PF3D7_1372400] or ACS5 [PF3D7_0731600] or PF3D7_1477900 or ACS1a [PF3D7_1479000] or ACS9 [PF3D7_0215000] or ACS8 [PF3D7_0215300] or ACS2 [PF3D7_0301000] or ACS6 [PF3D7_0401900] or ACS10 [PF3D7_0525100] or ACS12 [PF3D7_0619500] or ACS11 [PF3D7_1238800] or ACS3 [PF3D7_1253400] or ACS7 [PF3D7_1200700] or PF3D7_0605900.
- Lignocericyl coenzyme A + Sphinganine -> CoA + N-(tetracosanoyl)-sphinganine + H+ in the cytosol. Sphingosine N-acyltransferase, encoded by PF3D7_0508200 or TRAM [PF3D7_1403700].
- N-(tetracosanoyl)-sphinganine + NADP+ -> N-(tetracosanoyl)-sphing-4-enine + H+ + NADPH in the cytosol. Dihydroceramide desaturase(plasmodiumfalciparum), no gene assigned.
- N-(tetracosanoyl)-sphing-4-enine + UDPglucose -> N-(tetracosanoyl)-1- -glucosyl-sphing-4-enine + H+ + UDP in the cytosol. UGCG 18 1 24 0, encoded by DPM1 [PF3D7_1141600].
- Ferredoxin (reduced) 2[4Fe-4S] + NADP+ -> Ferredoxin (oxidized) 2[4Fe-4S] + H+ + NADPH in the chloroplast. FRDNPRr NADP, encoded by FNR [PF3D7_0623200].
- Ferredoxin (reduced) 2[4Fe-4S] + NAD+ -> Ferredoxin (oxidized) 2[4Fe-4S] + H+ + NADH in the chloroplast. FRDNPRr NAD, encoded by FNR [PF3D7_0623200].
- Diacylglycerol(plasmodium,C18:0,C18:2) + H2O -> H+ + 1-monoacyl glycerol(18:1) + Octadecenoate (n-C18:1) in the cytosol. 1,2-diacyl-sn-glycerolacyl hydrolase(18:1,18:1), encoded by PNPLA3 [PF3D7_0924000] or PF3D7_1427100 or PF3D7_1126600.
- H2O + 1-monoacyl glycerol(18:1) -> Glycerol + H+ + Octadecenoate (n-C18:1) in the cytosol. 1-acylglycerolacyl hydrolase(18:1(11Z)), encoded by XL2 [PF3D7_1001600].
- Cyclic adenosine diphosphate ribose(cADPR) + H2O -> ADPribose in the cytosol. CADPR, no gene assigned.
- N-formyl-L-methioninate + H2O -> Formate + L-Methionine in the cytosol. FORMYLMETHIONINE-DEFORMYLASE-RXN, encoded by PDF [PF3D7_0907900].
- H2O + N-(tetracosanoyl)-sphing-4-enine-1-phosphocholine -> Choline phosphate + N-(tetracosanoyl)-sphing-4-enine + H+ in the golgi apparatus. Sphingomyelin phosphodiesterase 3,neutral membrane(neutral sphingomyelinaseII), encoded by NSM [PF3D7_1238600].
- N-(tetracosanoyl)-sphing-4-enine + Phosphatidyl choline(plasmodium,C16:0,C16:0) -> Diacylglycerol(plasmodium,C16:0,C16:0) + N-(tetracosanoyl)-sphing-4-enine-1-phosphocholine in the golgi apparatus. Sphingomyelin synthase, encoded by SMS2 [PF3D7_0625100] or SMS1 [PF3D7_0625000].
- N-(tetracosanoyl)-sphing-4-enine + Phosphatidyl choline(plasmodium,C16:0,C18:1) -> Diacylglycerol(plasmodium,C16:0,C18:1) + N-(tetracosanoyl)-sphing-4-enine-1-phosphocholine in the golgi apparatus. Sphingomyelin synthase, encoded by SMS2 [PF3D7_0625100] or SMS1 [PF3D7_0625000].
- N-(tetracosanoyl)-sphing-4-enine + Phosphatidyl choline(plasmodium,C16:0,C18:0) -> Diacylglycerol(plasmodium,C16:0,C18:0) + N-(tetracosanoyl)-sphing-4-enine-1-phosphocholine in the golgi apparatus. Sphingomyelin synthase, encoded by SMS2 [PF3D7_0625100] or SMS1 [PF3D7_0625000].
- N-(tetracosanoyl)-sphing-4-enine + Phosphatidyl choline(plasmodium,C18:1,C18:1) -> Diacylglycerol(plasmodium,C18:1,C18:1) + N-(tetracosanoyl)-sphing-4-enine-1-phosphocholine in the golgi apparatus. Sphingomyelin synthase, encoded by SMS2 [PF3D7_0625100] or SMS1 [PF3D7_0625000].
- N-(tetracosanoyl)-sphing-4-enine + Phosphatidyl choline(plasmodium,C18:1,C18:2) -> Diacylglycerol(plasmodium,C18:1,C18:2) + N-(tetracosanoyl)-sphing-4-enine-1-phosphocholine in the golgi apparatus. Sphingomyelin synthase, encoded by SMS2 [PF3D7_0625100] or SMS1 [PF3D7_0625000].
- N-(tetracosanoyl)-sphing-4-enine + Phosphatidyl choline(plasmodium,C18:2,C18:2) -> Diacylglycerol(plasmodium,C18:2,C18:2) + N-(tetracosanoyl)-sphing-4-enine-1-phosphocholine in the golgi apparatus. Sphingomyelin synthase, encoded by SMS2 [PF3D7_0625100] or SMS1 [PF3D7_0625000].
- N-(hexadecanoyl)-sphing-4-enine + Phosphatidyl choline(plasmodium,C16:0,C16:0) -> Diacylglycerol(plasmodium,C16:0,C16:0) + N-(hexadecanoyl)-sphing-4-enine-1-phosphocholine in the golgi apparatus. SMSg 18 1 16 0 pchol 16 0 16 0, encoded by SMS2 [PF3D7_0625100] or SMS1 [PF3D7_0625000].
- H2O + N-(hexadecanoyl)-sphing-4-enine-1-phosphocholine -> Choline phosphate + N-(hexadecanoyl)-sphing-4-enine + H+ in the golgi apparatus. SMPD3pfg 18 1 16 0, encoded by NSM [PF3D7_1238600].
- N-(hexadecanoyl)-sphing-4-enine + Phosphatidyl choline(plasmodium,C16:0,C18:1) -> Diacylglycerol(plasmodium,C16:0,C18:1) + N-(hexadecanoyl)-sphing-4-enine-1-phosphocholine in the golgi apparatus. SMSg 18 1 16 0 pchol 16 0 18 1, encoded by SMS2 [PF3D7_0625100] or SMS1 [PF3D7_0625000].
- N-(hexadecanoyl)-sphing-4-enine + Phosphatidyl choline(plasmodium,C16:0,C18:0) -> Diacylglycerol(plasmodium,C16:0,C18:0) + N-(hexadecanoyl)-sphing-4-enine-1-phosphocholine in the golgi apparatus. SMSg 18 1 16 0 pchol 16 0 18 0, encoded by SMS2 [PF3D7_0625100] or SMS1 [PF3D7_0625000].
- N-(hexadecanoyl)-sphing-4-enine + Phosphatidyl choline(plasmodium,C18:1,C18:1) -> Diacylglycerol(plasmodium,C18:1,C18:1) + N-(hexadecanoyl)-sphing-4-enine-1-phosphocholine in the golgi apparatus. SMSg 18 1 16 0 pchol 18 1 18 1, encoded by SMS2 [PF3D7_0625100] or SMS1 [PF3D7_0625000].
- N-(hexadecanoyl)-sphing-4-enine + Phosphatidyl choline(plasmodium,C18:1,C18:2) -> Diacylglycerol(plasmodium,C18:1,C18:2) + N-(hexadecanoyl)-sphing-4-enine-1-phosphocholine in the golgi apparatus. SMSg 18 1 16 0 pchol 18 1 18 2, encoded by SMS2 [PF3D7_0625100] or SMS1 [PF3D7_0625000].
- N-(hexadecanoyl)-sphing-4-enine + Phosphatidyl choline(plasmodium,C18:2,C18:2) -> Diacylglycerol(plasmodium,C18:2,C18:2) + N-(hexadecanoyl)-sphing-4-enine-1-phosphocholine in the golgi apparatus. SMSg 18 1 16 0 pchol 18 2 18 2, encoded by SMS2 [PF3D7_0625100] or SMS1 [PF3D7_0625000].
- H2O + N-(octadecanoyl)-sphing-4-enine-1-phosphocholine -> Choline phosphate + N-(octadecanoyl)-sphing-4-enine + H+ in the golgi apparatus. Sphingomyelin phosphodiesterase 3,neutral membrane(neutral sphingomyelinaseII), encoded by NSM [PF3D7_1238600].
- N-(octadecanoyl)-sphing-4-enine + Phosphatidyl choline(plasmodium,C16:0,C16:0) -> Diacylglycerol(plasmodium,C16:0,C16:0) + N-(octadecanoyl)-sphing-4-enine-1-phosphocholine in the golgi apparatus. Sphingomyelin synthase, encoded by SMS2 [PF3D7_0625100] or SMS1 [PF3D7_0625000].
- N-(octadecanoyl)-sphing-4-enine + Phosphatidyl choline(plasmodium,C16:0,C18:1) -> Diacylglycerol(plasmodium,C16:0,C18:1) + N-(octadecanoyl)-sphing-4-enine-1-phosphocholine in the golgi apparatus. Sphingomyelin synthase, encoded by SMS2 [PF3D7_0625100] or SMS1 [PF3D7_0625000].
- N-(octadecanoyl)-sphing-4-enine + Phosphatidyl choline(plasmodium,C16:0,C18:0) -> Diacylglycerol(plasmodium,C16:0,C18:0) + N-(octadecanoyl)-sphing-4-enine-1-phosphocholine in the golgi apparatus. Sphingomyelin synthase, encoded by SMS2 [PF3D7_0625100] or SMS1 [PF3D7_0625000].
- N-(octadecanoyl)-sphing-4-enine + Phosphatidyl choline(plasmodium,C18:1,C18:1) -> Diacylglycerol(plasmodium,C18:1,C18:1) + N-(octadecanoyl)-sphing-4-enine-1-phosphocholine in the golgi apparatus. Sphingomyelin synthase, encoded by SMS2 [PF3D7_0625100] or SMS1 [PF3D7_0625000].
- N-(octadecanoyl)-sphing-4-enine + Phosphatidyl choline(plasmodium,C18:1,C18:2) -> Diacylglycerol(plasmodium,C18:1,C18:2) + N-(octadecanoyl)-sphing-4-enine-1-phosphocholine in the golgi apparatus. Sphingomyelin synthase, encoded by SMS2 [PF3D7_0625100] or SMS1 [PF3D7_0625000].
- N-(octadecanoyl)-sphing-4-enine + Phosphatidyl choline(plasmodium,C18:2,C18:2) -> Diacylglycerol(plasmodium,C18:2,C18:2) + N-(octadecanoyl)-sphing-4-enine-1-phosphocholine in the golgi apparatus. Sphingomyelin synthase, encoded by SMS2 [PF3D7_0625100] or SMS1 [PF3D7_0625000].